# 1-aminocyclopropane-1-carboxylate synthase (gene ACS, UniProt Q0V8M2, BMDBP00225)

Organism: Bos taurus
Type: enzyme
General function: Amino acid transport and metabolism

## Associated metabolites
Pyridoxal 5'-phosphate